Spermine metabolism in Homo sapiens (Human)

Class: Amine and polyamine metabolism

Member: Peroxisomal N(1)-acetyl-spermine/spermidine oxidase, gene PAOX, UniProt Q6QHF9, EC 1.5.3.13
  N(1)-acetylspermine + O2 + H2O = 3-acetamidopropanal + spermidine + H2O2 [RHEA:25800] PMID:12477380
  N(1)-acetylspermidine + O2 + H2O = 3-acetamidopropanal + putrescine + H2O2 [RHEA:25812] PMID:12477380
  N(1),N(12)-diacetylspermine + O2 + H2O = 3-acetamidopropanal + N(1)-acetylspermidine + H2O2 [RHEA:25868] PMID:12477380
  Cofactors: FAD
  Location: Peroxisome. Cytoplasm
  Function: Flavoenzyme which catalyzes the oxidation of N(1)-acetylspermine to spermidine and is thus involved in the polyamine back-conversion (PubMed:12477380). Can also oxidize N(1)-acetylspermidine to putrescine. Substrate specificity: N(1)-acetylspermine = N(1)-acetylspermidine > N(1),N(12)-diacylspermine >> spermine. Does not oxidize spermidine. Plays an important role in the regulation of polyamine intracellular concentration and has the potential to act as a determinant of cellular sensitivity to the antitumor polyamine analogs (PubMed:12477380).
  Evidence for the pathway: experimental (PMID:12477380)
